EC 3.6.3.23: oligopeptide-transporting ATPase (BRENDA)
Reaction: ATP + H2O + oligopeptide/out = ADP + phosphate + oligopeptide/in
Class: Hydrolases > Acting on acid anhydrides > Acting on acid anhydrides to catalyse transmembrane movement of substances
Synonyms: AppA, AtOPT6, BldK transporter, CgOpt1, ecto-ATPase, glutathione transporter, Hly-OppA, membrane-associated oligopeptide permease, More, oligogopeptide permease, oligogopeptide permease protein A, oligopeptide ABC transporter, oligopeptide permease, oligopeptide permease A, oligopeptide permease transporter, oligopeptide transporter, oligopeptide transporter 1, oligopeptide transporter substrate-binding protein, oligopeptide-binding protein, oligopeptide-binding protein A, Opp, Opp transporter, Opp1, Opp3, OppA, OppF, OPT, Opt2, OPT6, PepT1, ScOPT1, transport receptor